Caption: Proposed mechanism of transnitrosylation of PTEN by SNO-DJ-1. Schema illustrates SNO-PTEN formation by transnitrosylation. Pathophysiologically relevant levels of NO can S-nitrosylate DJ-1 at Cys106. DJ-1 interacts with the proapoptotic protein PTEN, and, when DJ-1 is S-nitrosylated, SNO-DJ-1 acts as an endogenous nitrosylase toward PTEN. This transnitrosylation reaction generates SNO-PTEN, resulting in the inhibition of PTEN phosphatase activity. Decreased phosphatase activity contributes to the survival of neurons (e.g., by relatively increasing neuroprotective phospho-Akt). Thus, transnitrosylation of PTEN by SNO-DJ-1 may mediate a neuroprotective NO signaling pathway.
Paper: Transnitrosylation from DJ-1 to PTEN Attenuates Neuronal Cell Death in Parkinson's Disease Models. Min Sik Choi, et al. J Neurosci. 2014 Nov 5;34(45):15123-15131. PMC4220036, F7
Pathway figure: Proposed mechanism of transnitrosylation of PTEN by SNO-DJ-1
